A KEGG ortholog group

[Pathways]
- Autophagy - yeast (map04138)
- Synaptic vesicle cycle (map04721)

[Functional classification]
- KEGG Orthology (KO) > Brite Hierarchies > Protein families: genetic information processing > Membrane trafficking
- Membrane trafficking > SNARE > SNARE associated proteins > Others

Name of this ortholog: alpha-soluble NSF attachment protein
KEGG ortholog K15296
Symbol: NAPA, SNAPA, SEC17

[Genes in model organisms]
- Homo sapiens (human): NAPA
- Mus musculus (house mouse): Napa
- Drosophila melanogaster (fruit fly): alphaSnap
- Caenorhabditis elegans (nematode): snap-1
- Saccharomyces cerevisiae (budding yeast): SEC17
- Arabidopsis thaliana (thale cress): ALPHA-SNAP2
- Rattus norvegicus (rat): Napa
- Danio rerio (zebrafish): napab, napaa
- Schizosaccharomyces pombe (fission yeast): sec17
- Oryza sativa japonica (Japanese rice): 4345167, 9271886

[Cross-references]
- GO: 0005483

[References]
- Lemons PP et al. Regulated secretion in platelets: identification of elements of the platelet exocytosis machinery. Blood 90:1490-500 (1997) PMID:9269766
- Haas A and Wickner W. Homotypic vacuole fusion requires Sec17p (yeast alpha-SNAP) and Sec18p (yeast NSF). EMBO J 15:3296-305 (1996) PMID:8670830
